Regulon: Fur regulon
Organism: Listeria monocytogenes EGD-e
Source: RegPrecise 3
Regulator type: Transcription factor
Regulation mode: repressor (activator)
Size: 30 genes in 16 operons
Method: comparative genomics reconstruction; positions are relative to the first gene's start codon
Biological process: Iron homeostasis
Effector: Iron ion, (Fe2+)
Regulator family: FUR
Regulator locus tag: lmo1956
Regulog: Fur - Listeriaceae

Regulated operons:
Operon fhuA
  Sites: GGTGATAATCATTCTCAAT at -139 (score 5.8); ACTGAGAATTATTATCAGT at -35 (score 5.6)
  fhuA (lmo1959): Ferrichrome-binding periplasmic protein precursor (TC 3.A.1.14.3)
Operon COG0635
  Site: ATTGATAAAAATGATAAAT at -10 (score 4.8)
  COG0635 (lmo1476): Oxygen-independent coproporphyrinogen III oxidase, putative
Operon efeU-efeO-efeB
  Sites: TATGATAATGATAATCATT at -47 (score 5.9); AATGATAATCATTTTCAAT at -41 (score 6.3)
  efeU (lmo0365): Ferrous iron transport permease EfeU
  efeO (lmo0366): Ferrous iron transport periplasmic protein EfeO
  efeB (lmo0367): Ferrous iron transport peroxidase EfeB
Operon lmo0362-lmo0361
  Sites: ACTGATAATGATTATCATT at -46 (score 6.2); AATGATTATCATTTTCATT at -40 (score 6)
  lmo0362: Twin-arginine translocation protein TatA
  lmo0361: Twin-arginine translocation protein TatC
Operon fhuB-fhuG
  Site: ATTGATAATTATTATCACT at -59 (score 6)
  fhuB (lmo1958): Ferrichrome transport system permease protein FhuB (TC 3.A.1.14.3)
  fhuG (lmo1957): Ferrichrome transport system permease protein FhuG
Operon isdC-isdA-isdE-isdF-ABC-type cobalamin/Fe3+-siderophores transport systems, ATPase components-srtB
  Sites: GTTGACAATGATAATCATT at -129 (score 5.6); AATGATAATCATTATCAAT at -123 (score 6.5)
  isdC (lmo2186): Haem uptake protein IsdC
  isdA (lmo2185): Cell surface protein IsdA, transfers heme from hemoglobin to apo-IsdC
  isdE (lmo2184): Heme ABC transporter, haem-binding protein IsdE
  isdF (lmo2183): Heme ABC transporter, permease component IsdF
  ABC-type cobalamin/Fe3+-siderophores transport systems, ATPase components (lmo2182): Heme transporter analogous to IsdDEF, ATP-binding protein
  srtB (lmo2181): Sortase, SrtB family
Operon fepB
  Sites: AACGATAATGAAAATCATT at -42 (score 5.2); AATGAAAATCATTTTCAAT at -36 (score 6.1)
  fepB (lmo0541): Ferrichrome-binding periplasmic protein precursor (TC 3.A.1.14.3)
Operon isdG
  Sites: ATTGACATTGAGAATCATT at -84 (score 4.9); ATTGAGAATCATTATCAAT at -78 (score 6.3)
  isdG (lmo0484): Heme-degrading cytoplasmic oxygenase IsdG
Operon katG
  Site: TTTAATAATTATTATAAAT at -55 (score 5)
  katG (lmo2785): Catalase (EC 1.11.1.6)
Operon dps
  Site: AGTGATAATCATTATAAAA at -35 (score 5.5)
  dps (lmo0943): Iron-binding ferritin-like antioxidant protein / Ferroxidase (EC 1.16.3.1)
Operon fur
  Sites: ATTTATAATTATTATAAAC at -93 (score 5.1); AATGATAATGATGATAATT at -60 (score 5.6)
  fur (lmo1956): Transcriptional regulator for iron transport and metabolism, Fur family
Operon lmo2261-lmo2260
  Site: AATGAAAATCATTCTCATA at -66 (score 5.9)
  lmo2261: PaaD-like protein (DUF59) involved in Fe-S cluster assembly
  lmo2260: Acetyltransferase, GNAT family
Operon fepB2-fepD2-fepC2
  Site: GATGAAAATAATTCTCAAT at -91 (score 5.6)
  fepB2 (lmo2431): Ferrichrome-binding periplasmic protein precursor (TC 3.A.1.14.3)
  fepD2 (lmo2430): Ferrichrome transport system permease protein (TC 3.A.1.14.3)
  fepC2 (lmo2429): Ferrichrome transport ATP-binding protein (TC 3.A.1.14.3)
Operon feoA-feoB
  Sites: GTTGATAATGATTATCATG at -54 (score 5.7); AATGATTATCATGTTCATT at -48 (score 5.6)
  feoA (lmo2104): Ferrous iron transport protein A
  feoB (lmo2105): Ferrous iron transport protein B
Operon porA
  Site: AATAAGAATGATTATAAAA at -46 (score 5.1)
  porA (lmo0829): Pyruvate-flavodoxin oxidoreductase (EC 1.2.7.-)
Operon fhuC-PF07992
  Sites: ACTGATAATAATTCTCAGT at -148 (score 5.6); ATTGAGAATGATTATCACC at -44 (score 5.8)
  fhuC (lmo1960): Ferrichrome transport ATP-binding protein FhuC (TC 3.A.1.14.3)
  PF07992 (lmo1961): Thioredoxin reductase (EC 1.8.1.9)
